superpathay of heme b biosynthesis from glutamate

13 reactions in ModelSEED biochemistry, ordered through shared intermediates.

1. 5-aminolevulinate hydro-lyase (adding 5-aminolevulinate and cyclizing; porphobilinogen-forming) (rxn00029): 2 5-Aminolevulinate => 2 H2O + H+ + Porphobilinogen. EC 4.2.1.24
2. porphobilinogen:(4-[2-carboxyethyl]-3-[carboxymethyl]pyrrol-2-yl)methyltransferase (hydrolysing) (rxn00060): H2O + 4 Porphobilinogen => 4 NH3 + Hydroxymethylbilane. EC 2.5.1.61, 4.3.1.8
3. Hydroxymethylbilane hydro-lyase(cyclizing) (rxn02264): Hydroxymethylbilane <=> H2O + UroporphyrinogenIII. EC 4.2.1.75
4. Uroporphyrinogen-III carboxy-lyase (rxn02288): 4 H+ + UroporphyrinogenIII => 4 CO2 + CoproporphyrinogenIII. EC 4.1.1.37
5. Coproporphyrinogen:oxygen oxidoreductase(decarboxylating) (rxn02303): O2 + 2 H+ + CoproporphyrinogenIII => 2 H2O + 2 CO2 + ProtoporphyrinogenIX. EC 1.3.3.3
6. protoporphyrinogen-IX:oxygen oxidoreductase (rxn02304): 3 O2 + 2 ProtoporphyrinogenIX <=> 6 H2O + 2 Protoporphyrin. EC 1.3.3.4
7. protoheme ferro-lyase (protoporphyrin-forming) (rxn00224): Protoporphyrin + Fe+2 <=> Heme + 2 H+. EC 4.99.1.1
8. (S)-4-Amino-5-oxopentanoate 4,5-aminomutase (rxn01629): 5-Aminolevulinate <=> L-Glutamate1-semialdehyde. EC 5.4.3.8; dG'0 1.6 +/- 0.2 kcal/mol (eQuilibrator)
9. glutamyl-tRNA reductase (rxn19846): NADP + L-Glutamate1-semialdehyde + GLT-tRNAs <=> NADPH + 2 H+ + Charged-GLT-tRNAs. EC 1.2.1.70
10. glutamic acid translase (rxn19824): ATP + L-Glutamate + GLT-tRNAs <=> PPi + AMP + H+ + Charged-GLT-tRNAs. EC 6.1.1.17
11. unnamed reaction (rxn47732): ATP + L-Glutamate + GLT-tRNAs <=> PPi + AMP. EC 6.1.1.17
12. protoporphyrinogen oxidase (rxn20627): 3 O2 + ProtoporphyrinogenIX <=> 3 H2O2 + Protoporphyrin. EC 1.3.3.4
13. unnamed reaction (rxn47856): NADP + L-Glutamate1-semialdehyde + GLT-tRNAs <=> NADPH + H+. EC 1.2.1.70

Classes: Heme b Biosynthesis; Heme Biosynthesis; Porphyrin Compound Biosynthesis; Cofactor, Prosthetic Group, Electron Carrier, and Vitamin Biosynthesis

Contains: heme b biosynthesis I (aerobic); tetrapyrrole biosynthesis I (from glutamate)